MNXR184654: caspase-8

Reaction: Peptides-holder + L-asparto group = Caspase-8-Substrates + H2O
Not balanced or not checked.
Compounds:
- Peptides-holder (MNXM1091371; seedM:cpd36163), C2H3NO2*2, charge 0, SMILES [*][NH2+][C@@H]([*])C(=O)[O-]
- L-asparto group (MNXM59320; chebi:32465), C4H6NO4*, charge 0, SMILES [*]N[C@@H](CC(=O)O)C(=O)O
- Caspase-8-Substrates (MNXM1091439; seedM:cpd36806), C6H7N2O5*3, charge 0, SMILES [*][NH2+][C@@H](CC(=O)[O-])C(=O)N[C@@H]([*])C(=O)O[*]
- H2O (WATER; mnx:WATER), H2O, charge 0, SMILES [H]O[H]
EC numbers: 3.4.22.61 (caspase-8)

The same reaction in each source database:
- ModelSEED rxn42514: H2O + Caspase-8-Substrates = H+ + Peptides-holder + Peptide-with-C-terminal-Aspartate
